CoA Catabolism in Cricetulus griseus
Subsystem of iCHOv1_DG44, a genome-scale metabolic model of Cricetulus griseus. It holds 6 reactions and 1 gene.
The model file names no subsystems; reactions are grouped by the subsystem or pathway that their identifiers have in BiGG, VMH, KEGG or MetaCyc, so a group may be only a fragment of its pathway.

- Coenzyme A + H2O → Dephospho-CoA + Phosphate in the extracellular space. Lysosomal Acid Phosphorylase (CoA), no gene assigned. MetaNetX MNXR101016.
- N-[(R)-pantothenoyl]-L-cysteinate + ATP → N-((R)-4-Phosphopantothenoyl)-L-cysteine + ADP + H+ in the cytosol. ATP:pantothenate 4-phosphotransferase Pantothenate and CoA biosynthesis EC:2.7.1.33, no gene assigned. KEGG R04391; MetaNetX MNXR95866.
- N-[(R)-pantothenoyl]-L-cysteinate + ATP ⇌ N-((R)-4-Phosphopantothenoyl)-L-cysteine + ADP + H+ in the mitochondria. ATP:pantothenate 4-phosphotransferase Pantothenate and CoA biosynthesis EC:2.7.1.33, no gene assigned. KEGG R04391; MetaNetX MNXR95866.
- Dephospho-CoA + H2O → AMP + 2 H+ + Pantetheine 4'-phosphate in the cytosol. Pyrophasphatase (dephospho-CoA) (EC 3.6.1.9), no gene assigned. KEGG R03036; MetaNetX MNXR97763.
- H2O + Pantetheine 4'-phosphate → Phosphate + Pantetheine in the cytosol. Phosphatase (pan4p) (EC 3.1.3.-), no gene assigned. KEGG R10748; MetaNetX MNXR102343.
- H2O + Pantetheine → Cysteamine + (R)-Pantothenate in the cytosol. Hydrolase Class   RXN R02973 (EC 3.5.1.92), encoded by Vnn1. Rhea 13448, 13447; KEGG R02973; MetaNetX MNXR103049.